Organism: Homo sapiens
Assembly: Heterotrimer

Components:
- IFNA5 (Interferon alpha-5, UniProt P01569), 1 copy
- IFNAR1 (Interferon alpha/beta receptor 1, UniProt P17181), 1 copy
- IFNAR2 (Interferon alpha/beta receptor 2, UniProt P48551), 1 copy

Evidence: biological system reconstruction evidence based on paralogy evidence used in manual assertion (ECO:0005546)
References: PMID 30936491, PMID 23046138

Complex: Interferon alpha receptor-ligand complex, IFNA5 variant
Complex Portal accession: CPX-5999
Also called: Type I IFN receptor-ligand complex; Interferon alpha beta receptor-ligand complex; IFNAR complex; Type I interferon receptor-ligand complex

Receptor-ligand complex whose formation is triggered in response to viruses, bacteria or microbial nucleic acids to engage downstream signalling pathways that activate innate and adaptive immune responses. Following complex assembly TYK2 (P29597) and/or members of the JAK family of tyrosine-protein kinases are activated by reciprocal transphosphorylation. Subsequently, they phosphorylate several tyrosine residues in the membrane-distal, intracellular domains of IFNAR1 and IFNAR2, which, in turn, recruit further effector proteins that propagate downstream signalling.

Properties: There are three different types of IFNs (I–III), and the type I IFNs are the largest family. It can be divided into five classes (IFN-alpha, beta, epsilon, kappa and omega), of which IFN-alpha can be further divided into 12 subtypes (IFNA1,2,4,5,6,7,8,10,14,16,17,21). IFNAR1 and IFNAR2 are present as monomers at the plasma membrane of unstimulated cells. Upon stimulus induction (e.g. viral infection), type I IFNs bind IFNAR1 and IFNAR2 triggering the formation of an active signalling complex.

Gene Ontology: type I interferon signaling pathway (GO:0060337); type I interferon receptor activity (GO:0004905); cellular response to virus (GO:0098586); protein tyrosine kinase activity (GO:0004713)